Regulated operon: tyrS
Species: Bacillus subtilis 168
Database: DBTBS 4.1

Genes
Genes Synonyms Direction Genome position Function COG ID
tyrS
- 3036603..3037871 COG0162J

Operon evidence: Genome analysis
Reference: Henkin TM, et al. (1992), Grundy FJ & Henkin TM (1993)
Comments: Promoter deletions and reporter gene fusions showed that transcription terminates at the stem-loop upstream of tyrS if charged tyrosine tRNA (TrnD-Tyr) binds to the T-box motif in the nascent mRNA transcript. The tRNA anticodon binds to the UAC codon in the sequence GAAUACACU in the tyrS leader mRNA.

Promoters

Binding factor Regulation Location Absolute position Binding seq.(cis-element) Experimental evidence
SigA Promoter -43:+18 3038151..3038211 AGGCGGCGTTGACACAGGATTTTATTTATGTTAAAAATGATATAGCTTCATATGAAAAGGT Henkin TM, et al. (1992): PE
TrnD-Tyr Positive ND 3037941..3037957 AGTAGGGTGGTACCGCG Henkin TM, et al. (1992): DP RG
Grundy FJ & Henkin TM (1993): RG SDM
Grundy FJ, et al. (1994): SDM RG
Grundy FJ, et al. (1997): SDM RG
Rollins SM, et al. (1997): SDM RG
Grundy FJ, et al. (2000): RG SDM NB
Gerdeman MS, et al. (2002): GS
Grundy FJ, et al. (2002): SDM RG
TrnSL-Tyr1 Positive ND 3037941..3037957 AGTAGGGTGGTACCGCG Henkin TM, et al. (1992): DP RG
Grundy FJ & Henkin TM (1993): RG SDM
Grundy FJ, et al. (1994): SDM RG
Grundy FJ, et al. (1997): SDM RG
Rollins SM, et al. (1997): SDM RG
Grundy FJ, et al. (2000): RG SDM NB
Gerdeman MS, et al. (2002): GS
Grundy FJ, et al. (2002): SDM RG

Terminator

Terminator sequence Absolute position Position from stop codon Free energy [kcal/mol] Downstream of
ATAATCAATCGTCCCTTCGTGTAAACGAAGGGGCGTTTTTTATTTTAATT
         >>>>>>>>>>>    <<<<<<<<<<<
3037906..3037931
-1328..-1303
-22.5
tyrS
AAAAAGATCCTTTGCCACTGAAGGCAAAGGATCTTTTTGTTTACCGCA
     >>>>>>>>>>>      <<<<<<<<<<<
3036569..3036596
7..34
-20.7
tyrS
